Organism: Homo sapiens
Source: CORUM
Cell line: Jurkat cells, L1210 cells
Purification: coimmunoprecipitation; western blot; Identification by mass spectrometry
Reference: PMID 34508625

Subunits (2):
- ABL1 (ABL proto-oncogene 1, non-receptor tyrosine kinase): Tyrosine-protein kinase ABL1
- TPM3 (tropomyosin 3): Tropomyosin alpha-3 chain

Complex: ABL1-TPM3 complex
The tyrosine kinase ABL1 was found to interact with TPM3, the tropomyosin alpha-3 chain, a protein involved in cytoskeleton regulation (PMID: 34508625).
Functions: actin binding; tropomyosin binding; regulation of cytoskeleton organization; protein tyrosine kinase binding
Disease: ABL1 is involved in T-cell acute lymphoblastic leukemia (T-ALL) (PMID: 34508625).
Drugs: The ABL1-specific inhibitor Nilotinib significantly reduced the leukemia cell migration of Jurkat and L1210 cells induced by CXCL12 in vitro and infiltration into spleen in vivo, indicating the possible application of Nilotinib in T-ALL treatment (PMID: 34508625).
